heme degradation

Organism: Mus musculus
Source: MouseCyc (gene list; steps from MetaCyc)

Identifier: PWY-5874
Pathway class: Heme Degradation
Expected taxonomic range: Eukaryota
References: PMID 8033927, 8799475, 8424666, 8631357, 14637193, 18338802, 10467099, 4378982, 3029864, 7929092

Summary (from the reference record of this pathway):
The heme degradation pathway in animals ensures the recycling of iron. The first enzyme in this pathway, heme oxygenase 1, catayzes the opening of the tetrapyrrole macrocycle of heme b, forming biliverdin-IX-α, Fe2+, and carbon monoxide. The enzyme, which uses heme as both a substrate and a cofactor, has been purified from humans and crystalized [PMID 10467099].

biliverdin-IX-α is then reduced to bilirubin by biliverdin reductase. This cytosolic enzyme was originally discovered in Guinea pig liver [PMID 4378982], and has been characterized from several mammals, including rat and humans [PMID 8424666, 8631357]. Two forms of biliverdin-IX α reductase and two forms of biliverdin-IX β reductase have been purified from human liver [PMID 7929092].

Bilirubin is an erfective chain-breaking antioxidant in vitro [PMID 3029864], although has been questioned whether if fulfills this role in vivo [PMID 8033927]. Proposed roles for bilirubin in vivo include a scavenger of nitric oxide [PMID 14637193] and an endogenous modulator of neurotrophin redox signaling [PMID 18338802]. Bilirubin is secreted into the bile, and eventually excreted.

It should be noted that while most of the bilirubin in adult humans is the α form, it is the β form that predominates in fetal bile. Other enzymes are responsible for the degradation of the β form [PMID 7929092, 8799475]..

Reaction steps:
1. protoheme + 3 dioxygen + 3 reduced [NADPH-hemoprotein reductase] + 2 H+ => biliverdin-IX-α + Fe2+ + carbon monoxide + 3 oxidized [NADPH-hemoprotein reductase] + 3 H2O (EC 1.14.14.18; HEME-OXYGENASE-DECYCLIZING-RXN)
2. biliverdin-IX-α + NAD(P)H + H+ => NAD(P)+ + α-bilirubin (EC 1.3.1.24; BILIVERDIN-REDUCTASE-RXN)

Genes (4): Hmox1, Hmox2, Blvra, Blvrb
